Systematic Pathway Enrichment Analysis of a Genome-Wide Association Study on Breast Cancer Survival Reveals an Influence of Genes Involved in Cell Adhesion and Calcium Signaling on the Patients’ Clinical Outcome
Systematic Pathway Enrichment Analysis of a Genome-Wide Association Study on Breast Cancer Survival Reveals an Influence of Genes Involved in Cell Adhesion and Calcium Signaling on the Patients’ Clinical Outcome. Andrea Woltmann, et al. PLoS One. 2014;9(6):e98229. PMC4041745, F4

Barometers: 1 = 0.01 gene list; 2 = general metastasis signature. red = Calcium signaling pathway, blue = Smooth muscle contraction/relaxation.

Possible Homo sapiens genes, matched automatically to the figure's text: F2, BDKRB2, TRPC6, TRPC3, RHOA, CAT
